Organism: Aspergillus terreus NIH2624
Core enzymes: NRPS, PT (DMATS)

Genes, in cluster order
- anaAT (ATEG_10304; EAU29301.1; 508 aa, +): acetyltransferase AnaAT
- anaPS (ATEG_10305; EAU29302.1; 2358 aa, -): nonribosomal peptide synthetase AnaPS
- anaPT (ATEG_10306; EAU29303.1; 447 aa, +): DMATS-type prenyltransferase AnaPT

References: PMID 19001367, doi:10.1074/jbc.M807606200

The cluster makes acetylaszonalenin (FunBGCs FBGC00342).